MNXR143963: reaction in the MetaNetX namespace

Reaction: NAD(P) + 3-[(1R,2S,5R,6S)-5-hydroxy-7-oxabicyclo[4.1.0]heptan-2-yl]pyruvate = 3-[(2Z,5R)-5-hydroxy-7-oxabicyclo[4.1.0]heptan-2-ylidene]-2-oxopropanoate + NAD(P)H
Not balanced or not checked.
EC numbers: 1.3.1.aa

The same reaction in each source database:
- MetaCyc RXN-16265: 3-[(2S,5R)-5-hydroxy-7-oxabicyclo[4.1.0]heptan-2-yl]-2-oxopropanoate + NAD(P)+ <= 3-[(2Z,5R)-5-hydroxy-7-oxabicyclo[4.1.0]heptan-2-ylidene]-2-oxopropanoate + NAD(P)H + H+
- ModelSEED rxn47174: NAD-P-OR-NOP + 3-[(2S,5R)-5-hydroxy-7-oxabicyclo[4.1.0]heptan-2-yl]-2-oxopropanoate = H+ + NADH-P-OR-NOP + 3-[(2Z,5R)-5-hydroxy-7-oxabicyclo[4.1.0]heptan-2-ylidene]-2-oxopropanoate
